Pathway: urea cycle
Organism: Coccidioides posadasii (strain C735) (Valley fever fungus)

Class: Nitrogen metabolism

Sub-pathway: L-ornithine and urea from L-arginine
Step 1 of 1: Arginase, gene ARG, UniProt P40906, EC 3.5.3.1
  L-arginine + H2O = urea + L-ornithine [RHEA:20569]
  Cofactors: Mn(2+)
  Regulation: Allosterically activated by L-arginine.
  Function: Catalyzes the hydrolysis of L-arginine into urea and L-ornithine.
  Evidence for the pathway: by similarity
